TMEM116 (Homo sapiens): relations recorded in Comparative Toxicogenomics Database
Gene-to-gene relations here were derived automatically, often by joining two papers through a shared chemical. They need not mean that one gene acts on the other.

TMEM116 has its state changed by AQP7 [PMID 11972053, 32406909]; AQP9 [PMID 11972053, 19341753, 32406909]; AS3MT [PMID 28537708, 32406909]; CTSL [PMID 23968587, 32406909]; GSTO1 [PMID 16930657, 32406909]; PNP [PMID 12928150, 19248796, 32406909]; SLCO1B1 [PMID 16479312, 32406909].
TMEM116 is affected by 17beta-estradiol [PMID 23019147]; 3-methylcholanthrene [PMID 20348232]; Arsenic [PMID 25304211]; Lactic Acid [PMID 30851411]; aflatoxin B1 [PMID 20106945, 30157460]; all-trans-retinoic acid [PMID 33167477]; arsenite(3-) [PMID 32406909]; benzo[a]pyrene [PMID 20106945]; copper(II) sulfate [PMID 19549813]; cyclosporin A [PMID 20106945]; diuron [PMID 35967413]; doxorubicin [PMID 29803840]; methyl methanesulfonate [PMID 23649840]; methylmercury chloride [PMID 28001369]; nickel atom [PMID 24768652, 25583101]; nobiletin [PMID 23321314]; paracetamol [PMID 22230336, 33387578]; quinolin-8-ol [PMID 21632981]; sulforaphane [PMID 31838189]; sunitinib [PMID 31533062]; thapsigargin [PMID 22378314]; tunicamycin [PMID 29453283]; valproic acid [PMID 29154799].
TMEM116 is in a complex with AHR; G3BP1.